9-(tetrahydro-2-furyl)-adenine
organism not stated, Comparative Toxicogenomics Database, MeSH C017759

Effects on cell and tissue processes:
- 9-(tetrahydro-2-furyl)-adenine results in increased negative regulation of adenylate cyclase activity (PMID 32717242)
